MNXR151251: reaction in the MetaNetX namespace

Reaction: ecdysone 22-phosphate (MNXM1094936) + H2O (WATER) = ecdysone (MNXM727021) + phosphate (MNXM9)
Mass and charge balanced.
Compounds:
- ecdysone 22-phosphate (MNXM1094936; chebi:147380), C27H43O9P, charge -2, SMILES C[C@@H]([C@H]1CC[C@@]2(O)C3=CC(=O)[C@@H]4C[C@@H](O)[C@@H](O)C[C@]4(C)[C@H]3CC[C@]12C)[C@@H](CCC(C)(C)O)OP(=O)([O-])[O-]
- H2O (WATER; mnx:WATER), H2O, charge 0, SMILES [H]O[H]
- ecdysone (MNXM727021; chebi:16688), C27H44O6, charge 0, SMILES C[C@H]([C@H](O)CCC(C)(C)O)[C@H]1CC[C@@]2(O)C3=CC(=O)[C@@H]4C[C@@H](O)[C@@H](O)C[C@]4(C)[C@H]3CC[C@]12C
- phosphate (MNXM9; chebi:43474), HO4P, charge -2, SMILES [H]OP(=O)([O-])[O-]
EC numbers: 3.1.3

The same reaction in each source database:
- MetaCyc RXN-14766: ecdysone 22-phosphate + H2O => ecdysone + phosphate
- Rhea 63576: ecdysone 22-phosphate + H2O = ecdysone + phosphate
- ModelSEED rxn44310: H2O + ecdysone 22-phosphate = Phosphate + Ecdysone
